Organism: Homo sapiens
Source: UniProt location, location

Members (33):
ADGRV1, ARR3, CCDC66, CEP250, CFAP418, CIB2, CRB1, DRAM2, EPB41L5, GNAT1, GNAT2, GUCA1A, GUCA1B, GUK1, HKDC1, IMPG1, KIAA0586, MAGI2, MAK, OPN1SW, PCARE, PDC, PIP4K2A, PPEF2, PRPH2, RCVRN, RD3, SLC2A1, SNAP25, USH1G, USP45, WHRN, ZBED4

Category: Photoreceptor inner segment